CTP biosynthesis via de novo pathway in Shewanella baltica (strain OS155 / ATCC BAA-1091)

Class: Pyrimidine metabolism

Sub-pathway: UDP from UMP (UMPK route)
Step 1 of 1: Uridylate kinase, gene pyrH (Sbal_1452), UniProt A3D2K7, EC 2.7.4.22
  UMP + ATP = UDP + ADP [RHEA:24400]
  Regulation: Allosterically activated by GTP. Inhibited by UTP.
  Location: Cytoplasm
  Evidence for the pathway: by sequence model

Sub-pathway: CTP from UDP
Step 2 of 2: CTP synthase, gene pyrG (Sbal_3128), UniProt A3D796, EC 6.3.4.2
  UTP + L-glutamine + ATP + H2O = CTP + L-glutamate + ADP + phosphate + 2 H(+) [RHEA:26426]
  L-glutamine + H2O = L-glutamate + NH4(+) [RHEA:15889]
  UTP + NH4(+) + ATP = CTP + ADP + phosphate + 2 H(+) [RHEA:16597]
  Regulation: Allosterically activated by GTP, when glutamine is the substrate; GTP has no effect on the reaction when ammonia is the substrate. The allosteric effector GTP functions by stabilizing the protein conformation that binds the tetrahedral intermediate(s) formed during glutamine hydrolysis. Inhibited by the product CTP, via allosteric rather than competitive inhibition.
  Function: Catalyzes the ATP-dependent amination of UTP to CTP with either L-glutamine or ammonia as the source of nitrogen. Regulates intracellular CTP levels through interactions with the four ribonucleotide triphosphates.
  Evidence for the pathway: by sequence model
